Organism: Methanococcus maripaludis (strain DSM 14266 / JCM 13030 / NBRC 101832 / S2 / LL)

Member: Probable glucose-6-phosphate isomerase, gene pgi (MMP1295), UniProt Q6LXQ4, EC 5.3.1.9
  alpha-D-glucose 6-phosphate = beta-D-fructose 6-phosphate [RHEA:11816]
  Location: Cytoplasm
  Function: Catalyzes the reversible isomerization of glucose-6-phosphate to fructose-6-phosphate.
  Evidence for the pathway: by sequence model

Pathway: gluconeogenesis (carbohydrate biosynthesis) in Methanococcus maripaludis (strain DSM 14266 / JCM 13030 / NBRC 101832 / S2 / LL).
